Reaction: D-threo-3-methylmalic acid (MNXM11295) = 2-methylmaleate (MNXM1371056) + 2 H(+) (MNXM1) + H2O (WATER)
Mass and charge balanced.
Compounds:
- D-threo-3-methylmalic acid (MNXM11295; chebi:27736), C5H8O5, charge 0, SMILES C[C@@H](C(=O)O)[C@@H](O)C(=O)O
- 2-methylmaleate (MNXM1371056; chebi:30719), C5H4O4, charge -2, SMILES C/C(=C/C(=O)[O-])C(=O)[O-]
- H(+) (MNXM1; mnx:PROTON), H, charge 1, SMILES [H+]
- H2O (WATER; mnx:WATER), H2O, charge 0, SMILES [H]O[H]

The same reaction in each source database:
- KEGG: 2-Methylmaleate + H2O <=> D-threo-3-Methylmalate
- ModelSEED: H2O + Citraconate = D-threo-3-Methylmalate

Names: R03897

Source identifiers: KEGG R03897, ModelSEED rxn02750
MetaNetX MNXR108510
